Pathway figure: Decision-making workflow for selecting treatment for newly diagnosed ER+/HER2- metastatic breast cancer patients
Paper: AKT/mTOR signaling modulates resistance to endocrine therapy and CDK4/6 inhibition in metastatic breast cancers. Maysa M. Abu-Khalaf, et al. NPJ Precis Oncol. 2023;7:18. PMC9935518, F7
Text mining of the figure suggests these Homo sapiens genes: MTOR, FOXO3, PDK1, AEBP1, CDK6, CDK4

Caption: Phosphoproteomic-based quantification of PI3K/AKT/mTOR activity in tumor samples using the LCM/RPPA workflow allows to identify patients with high pathway activation that may benefit from the addition of a PI3K inhibitor to sensitize resistant tumors to ET in combination with CDK4/6 inhibition.
